MNXR150807: reaction in the MetaNetX namespace

Reaction: 13-desoxypaxilline (MNXM1100319) + H(+) (MNXM1) + O2 (MNXM735438) + NADPH (MNXM738702) = paspalicine (MNXM1100334) + NADP(+) (MNXM5) + 2 H2O (WATER)
Mass and charge balanced.

The same reaction in each source database:
- KEGG R10361: 13-Desoxypaxilline + NADPH + Oxygen + H+ <=> Paspalicine + NADP+ + 2 H2O
- ModelSEED rxn40182: NADPH + O2 + H+ + 13-Desoxypaxilline = 2 H2O + NADP + Paspalicine
